starch degradation locus of Bacteroides ovatus strain ATCC 8483  (PUL0714)
============================================================

Experimentally studied polysaccharide utilization locus (dbCAN-PUL).
Substrate: starch
Direction: degradation
Organism: Bacteroides ovatus strain ATCC 8483 
Genome: NZ_CP012938.1, 4902937-4918992
Loci: Bovatus_RS18560-Bovatus_RS18595 (Bovatus_03803-Bovatus_03810)
Evidence: clone and expression, crystallization, isothermal titration calorimetry, thin layer chromatography, Western Blot, gene mutant
PMID: 37500984
CAZyme families: GH13_10,GH13_46,GH97
Paper: BoGH13A(Sus) from Bacteroides ovatus represents a novel alpha-amylase used for Bacteroides starch breakdown in the human gut. 37500984, Cell Mol Life Sci. 2023 Jul 28;80(8):232. doi: 10.1007/s00018-023-04812-w.

Members of the Bacteroidetes phylum in the human colon deploy an extensive number of proteins to capture and degrade polysaccharides. Operons devoted to glycan breakdown and uptake are termed polysaccharide utilization loci or PUL. The starch utilization system (Sus) is one such PUL and was initially described in Bacteroides thetaiotaomicron (Bt). BtSus is highly conserved across many species, except for its extracellular alpha-amylase, SusG. In this work, we show that the Bacteroides ovatus (Bo) extracellular alpha-amylase, BoGH13A(Sus), is distinguished from SusG in its evolutionary origin and its domain architecture and by being the most prevalent form in Bacteroidetes Sus. BoGH13A(Sus) is the founding member of both a novel subfamily in the glycoside hydrolase family 13, GH13_47, and a novel carbohydrate-binding module, CBM98. The BoGH13A(Sus) CBM98-CBM48-GH13_47 architecture differs from the CBM58 embedded within the GH13_36 of SusG. These domains adopt a distinct spatial orientation and invoke a different association with the outer membrane. The BoCBM98 binding site is required for Bo growth on polysaccharides and optimal enzymatic degradation thereof. Finally, the BoGH13A(Sus) structure features bound Ca(2+) and Mn(2+) ions, the latter of which is novel for an alpha-amylase. Little is known about the impact of Mn(2+) on gut bacterial function, much less on polysaccharide consumption, but Mn(2+) addition to Bt expressing BoGH13A(Sus) specifically enhances growth on starch. Further understanding of bacterial starch degradation signatures will enable more tailored prebiotic and pharmaceutical approaches that increase starch flux to the gut.

Genes in order:

Bovatus_RS18560, 1-2277 (-): CAZyme, GH13_10
Bovatus_RS18565, 2441-3922 (-): Outer membrane protein SusF domain-containing protein
Bovatus_RS18570, 3948-5120 (-): SusF/SusE family outer membrane protein
Bovatus_RS18575 (susD), 5156-6766 (-): transporter, TC 8.A.46.1.1
Bovatus_RS18580, 6796-9843 (-): transporter, TC 1.B.14.6.1
Bovatus_RS18585, 9949-12165 (-): CAZyme, GH97
Bovatus_RS18590, 12363-14216 (-): CAZyme, GH13_46
Bovatus_RS18595, 14461-16056 (+): DUF6377 domain-containing protein